MNXR132928: carbonyl reductase (NADPH)

Reaction: o-Nitrobenzyl alcohol (MNXM165034) + NADP(+) (MNXM5) = H(+) (MNXM1) + 2-nitrobenzaldehyde (MNXM35340) + NADPH (MNXM738702)
Mass and charge balanced.
EC numbers: 1; 1.1.1; 1.1.1.184 (carbonyl reductase (NADPH)); 1.1.1.2 (alcohol dehydrogenase (NADP(+))); 1.1.1.21 (aldose reductase); 1.1.1.213 (3alpha-hydroxysteroid dehydrogenase (Re-specific)); 1.1.1.50 (3alpha-hydroxysteroid 3-dehydrogenase (Si-specific)); 1.1.1.65 (pyridoxine 4-dehydrogenase); 1.1.1.n11 (succinic semialdehyde reductase)

The same reaction in each source database:
- SABIO-RK 6757: H+ + NADPH + o-Nitrobenzaldehyde = NADP+ + o-Nitrobenzyl alcohol
- SABIO-RK 8071: H+ + NADPH + 2-Nitrobenzaldehyde = NADP+ + 2-Nitrobenzyl alcohol
